Relations between molecules in a Homo sapiens pathway from HumanCyc.
Pathway Commons derived these pairs by rule from the database's reactions. Any PMIDs belong to those reactions, and may not test the pair.

progesterone is consumed under control of SRD5A1 [PMID 2339109, 12957225, 23183084, 25463305]; SRD5A2.
3beta-hydroxy-5beta-pregnan-20-one is used to produce 3beta,14beta-dihydroxy-5beta-pregnane-20-one.
progesterone is used to produce 5alpha-pregnane-3,20-dione, 5beta-pregnane-3,20-dione.
3beta,14beta-dihydroxy-5beta-pregnane-20-one is used to produce 3beta,14beta,21-trihydroxy-5beta-pregnane-20-one.
3beta,14beta,21-trihydroxy-5beta-pregnane-20-one is used to produce coenzyme A(4-).
5alpha-pregnane-3,20-dione is used to produce 3beta-hydroxy-5alpha-pregnan-20-one.
5beta-pregnane-3,20-dione is used to produce 3beta-hydroxy-5beta-pregnan-20-one.
digitoxigenin is used to produce gitoxigenin.
malonyl-CoA(5-) is used to produce coenzyme A(4-) [PMID 1735445, 1834642, 1988962, 2355017, 2669958, 5411545 and 31 more].
SRD5A1 controls production of 5alpha-pregnane-3,20-dione [PMID 2339109, 23183084, 25463305].
SRD5A2 controls production of 5alpha-pregnane-3,20-dione.
3beta,14beta,21-trihydroxy-5beta-pregnane-20-one reacts with malonyl-CoA(5-).

Genes (2): SRD5A1, SRD5A2
Small molecules (11): 3beta,14beta,21-trihydroxy-5beta-pregnane-20-one; 3beta,14beta-dihydroxy-5beta-pregnane-20-one; 3beta-hydroxy-5alpha-pregnan-20-one; 3beta-hydroxy-5beta-pregnan-20-one; 5alpha-pregnane-3,20-dione; 5beta-pregnane-3,20-dione; coenzyme A(4-); digitoxigenin; gitoxigenin; malonyl-CoA(5-); progesterone

Pathway: cardenolide biosynthesis